Caption: Cytidine diphosphate-choline (CDP−choline) pathway for PC synthesis. Phosphatidylcholine or phosphocholine (PC) is formed from choline in the presence of choline kinase and ATP. Then, PC leads to the formation of CDP−choline with the action of choline phosphatase cytidyltransferase. The last step concerns the combination of both CDP−choline and diacylglycerides (DG) to form PC.
Paper: Emerging Role of Phospholipids and Lysophospholipids for Improving Brain Docosahexaenoic Acid as Potential Preventive and Therapeutic Strategies for Neurological Diseases. Mayssa Hachem, et al. Int J Mol Sci. 2022 Apr;23(7):3969. PMC9000073, F3
Pathway figure: Emerging Role of Phospholipids and Lysophospholipids for Improving Brain Docosahexaenoic Acid as Potential Preventive and Therapeutic Strategies for Neurological Diseases
